Pathway figure: Triacylglycerol remodeling in Physaria fendleri indicates oil accumulation is dynamic and not a metabolic endpoint
Paper: Triacylglycerol remodeling in Physaria fendleri indicates oil accumulation is dynamic and not a metabolic endpoint. Sajina Bhandari, et al. Plant Physiol. 2021 Oct;187(2):799-815. PMC8491037, F7
Candidate Homo sapiens genes, from OCR of the figure and alias matching: ACY1, LPA, PC

Caption: Metabolic pathway for incorporation of HFA into P. fendleri TAG. Solid lines indicate glycerol backbone transfer where thicker lines represent larger flux. Dotted lines indicate acyl group transfer. A, Hydroxylation of oleic acid (18:1) to ricinoleic acid (18:1OH) in PC. B, Acyl editing cycle to transfer 18:1OH to the acyl CoA pool. C, Elongation of 18:1OH to lesquorelic acid (20:1OH). D, De novo DAG is predominantly utilized for PC synthesis. E, Initial TAG is predominantly produced from PC-derived DAG (sn-1/2) not containing an HFA. F, TAG remodeling initially removes non-HFAs from TAG generating sn-1/2 or sn-2/3 DAG from 0HFA-TAG, and sn-2/3 DAG from 1HFA-TAG remodeling. G, Acyl groups removed by TAG remodeling are reincorporated into the acyl-CoA pool and may be further modified on PC and elongated. Enzyme abbreviations: DGAT, diacylglycerol acyltansferase; GPAT, glycerol-3-phosphate acyltransferase; LPAT, lyso-phosphatidic acid acyltransferase; PAP, phosphatidic acid phosphatase; TAGL1, TAGLipase like-1. Substrate abbreviations: G3P, glycerol-3-phosphate; PA, phosphatidic acid.
